Signaling by Calcitonin mediated by CALCA/CT ligand activating CALCR receptor (Human)
GO-CAM causal activity model. Organism: Homo sapiens.

Activities:
1. hormone activity, enabled by CALCA [direct assay: PMID 35324283]
   input: CALCR [PMID 35324283]
   occurs in: extracellular region [PMID 18057382]
   part of: calcitonin family receptor signaling pathway [PMID 35324283]
   directly positively regulates (+) step 2 (CALCR calcitonin receptor activity) [direct assay: PMID 32296767]

2. calcitonin receptor activity, enabled by CALCR [direct assay: PMID 35324283]
   input: GNAS [PMID 35324283]
   occurs in: plasma membrane [PMID 7588285]
   part of: adenylate cyclase-activating G protein-coupled receptor signaling pathway (part of calcitonin family receptor signaling pathway) [PMID 35324283]
   directly positively regulates (+) step 3 (GNAS G protein activity) [direct assay: PMID 37963465]

3. G protein activity, enabled by GNAS [direct assay: PMID 17110384]
   occurs in: cytoplasmic side of plasma membrane [PMID 12135370]
   part of: adenylate cyclase-activating G protein-coupled receptor signaling pathway [PMID 17110384]
   directly positively regulates (+) step 4 (ADCY6 adenylate cyclase activity) [direct assay: PMID 17110384]

4. adenylate cyclase activity, enabled by ADCY6 [direct assay: PMID 17916776, PMID 23842570]
   output: 3',5'-cyclic AMP [PMID 17916776, PMID 23842570]
   part of: adenylate cyclase-activating G protein-coupled receptor signaling pathway [PMID 17110384]

Gene products: ADCY6, CALCA, CALCR, GNAS